Type: protein
Organism: Homo sapiens

Curated causal relations that act on it:
- SELENOS (Selenoprotein S) up-regulates the activity of [this protein] by binding.
  Evidence (PMID 15215856; Homo sapiens, HeLa cell): VIMP mediates p97 binding to hDerlin-1. these data suggest that Derlin-1 and VIMP form a membrane protein complex that serves as a receptor for p97.
- VCPIP1 (Deubiquitinating protein VCPIP1) up-regulates the activity of [this protein] by binding.
  Evidence (PMID 23500464): Golgi biogenesis requires two distinct p97ATPase-mediated membrane fusion, the p97/p47 and p97/p37 pathways.  We clarified that VCIP135, an essential factor in both p97 membrane fusion pathways, is phosphorylated on Threonine-760 and Serine-767 by Cdc2 at mitosis and that this phosphorylated VCIP135 does not bind to p97.
- METTL21C (Protein-lysine methyltransferase METTL21C) up-regulates the activity of [this protein] by methylation at Lys315 (AIAPKREkTHGEVER).
  Evidence (PMID 29719249; Mus musculus, skeletal muscle fiber): We reveal that METTL21C trimethylates p97 on the Lys315 residue and found that loss of this modification reduced p97 hexamer formation and ATPase activity in vivo.
- AKT (protein family: AKT1, AKT2, AKT3) up-regulates [this protein] by phosphorylation at Ser352 (AATNRPNsIDPALRR), Ser748 (RFARRSVsDNDIRKY), Ser746 (AMRFARRsVSDNDIR).
  Evidence (PMID 16551632; Homo sapiens, breast cancer cell): Site-directed mutagenesis identified ser-351, ser-745, and ser-747 as akt phosphorylation sites on [this protein]. however, our study also suggests that other known biological activities of [this protein], such as those related to intracellular trafficking, ubiquitin-mediated proteolysis, and activation of transcription (28), might be regulated by akt through the activation of [this protein]. I
- AKT1 (RAC-alpha serine/threonine-protein kinase) up-regulates [this protein] by phosphorylation at Ser748 (RFARRSVsDNDIRKY), Ser352 (AATNRPNsIDPALRR), Ser746 (AMRFARRsVSDNDIR).
  Evidence (PMID 16551632; Homo sapiens, breast cancer cell): Site-directed mutagenesis identified ser-351, ser-745, and ser-747 as akt phosphorylation sites on [this protein]. however, our study also suggests that other known biological activities of [this protein], such as those related to intracellular trafficking, ubiquitin-mediated proteolysis, and activation of transcription (28), might be regulated by akt through the activation of [this protein]. I
- ELF2 (ETS-related transcription factor Elf-2) increases the expression of [this protein] by transcriptional regulation (indirect).
  Evidence (PMID 18544453; Homo sapiens, MCF-7 cell): These findings indicate that ELF2 transactivates [this protein] promoter through binding to two motifs, with a predominant contribution of the upstream one.
- 2-(2H-Benzo[b][1,4]oxazin-4(3H)-yl)-N-benzyl-5,6,7,8-tetrahydroquinazolin-4-amine (chemical) down-regulates the activity of [this protein] by chemical inhibition.
  Evidence (PMID 23316025; in vitro): Inhibition of p97 by ML240 and ML241 is ATP competitive. To determine the mechanism by which ML240 and ML241 inhibited p97 ATPase, we evaluated rates of ATP hydrolysis at different concentrations of ATP. ML240 and ML241 inhibited p97competitively with respect to ATP with a Kivalues of 0.22 mm and 0.35 mm respectively.
- CB-5083 (chemical) down-regulates the activity of [this protein] by chemical inhibition.
  Evidence (PMID 26565666; in vitro): Herein we describe our lead optimization efforts focused on in vitro potency, ADME, and pharmaceutical properties that led to the discovery of a potent, ATP-competitive, D2-selective, and orally bioavailable p97 inhibitor 71, CB-5083.
- ML240 (chemical) down-regulates the activity of [this protein] by chemical inhibition.
  Evidence (PMID 23316025; in vitro): Inhibition of p97 by ML240 and ML241 is ATP competitive. To determine the mechanism by which ML240 and ML241 inhibited p97 ATPase, we evaluated rates of ATP hydrolysis at different concentrations of ATP. ML240 and ML241 inhibited p97competitively with respect to ATP with a Kivalues of 0.22 mm and 0.35 mm respectively.
- N2,N4-Dibenzylquinazoline-2,4-diamine (chemical) down-regulates the activity of [this protein] by chemical inhibition.
  Evidence (PMID 21383145; in vitro): DBeQ (1) is a reversible and selective inhibitor of p97
- PTPN3 (Tyrosine-protein phosphatase non-receptor type 3) down-regulates the activity of [this protein] by dephosphorylation at Tyr805 (EDNDDDLyG), Tyr796 (GGTGGSVyTEDNDDD).
  Evidence (PMID 10364224; Homo sapiens, HEK-293 cell): Identification of [this protein] as a substrate of PTPH1in vivo. The tyrosines (Tyr796 and Tyr805) at the C terminus of [this protein] have been reported to be the major sites of phosphorylation, with Tyr805 accounting for more than 90% of the tyrosine phosphorylation on the protein  The Y796F/Y805F [this protein] mutant was not associated with any of the PTPH1 constructs.
- PTPRO (Receptor-type tyrosine-protein phosphatase O) down-regulates the activity of [this protein] by dephosphorylation.
  Evidence (PMID 23533167; Homo sapiens): An important aspect of this study is that tyrosine dephosphorylation of [this protein] by PTPRO sensitizes HepG2 cells to Doxorubicin, a chemotherapeutic drug commonly used for a variety of cancers.
- UBXN8 (UBX domain-containing protein 8) down-regulates the quantity of [this protein] by relocalization.
  Evidence (PMID 21949850; Homo sapiens): The human protein named Rep8 or Ubxd6 as a new cofactor of p97. Rep8 tethers p97 to the ER membrane for efficient ER-associated degradation.

Regulated entity: VCP
Identifier: P55072
Protein name: Transitional endoplasmic reticulum ATPase